Dync1li2 (dynein, cytoplasmic 1 light intermediate chain 2)
Mus musculus, PhosphoSitePlus regulatory sites

Protein type: Motility/polarity/chemotaxis
UniProt: Q6PDL0

Modified sites with a known effect (1):
- T202 phosphorylation: PQRRGPLtSGSDEDS | domain DLIC | process: carcinogenesis, induced | PMID 33414172
